Lysine Biosynthesis in Thermotoga maritima MSB8
Subsystem of iLJ478, a genome-scale metabolic model of Thermotoga maritima MSB8. It holds 7 reactions and 7 genes.

- L-Aspartate 4-semialdehyde + Pyruvate => 2,3-Dihydrodipicolinate + 2 H2O + H+ in the cytosol. Dihydrodipicolinate synthase, encoded by dapA [TM1521].
- 2,3-Dihydrodipicolinate + H+ + NADH <=> NAD+ + 2,3,4,5-Tetrahydrodipicolinate in the cytosol. Dihydrodipicolinate reductase (NADH) reversible (EC 1.3.1.26), encoded by TM1520.
- Acetyl-CoA + H2O + 2,3,4,5-Tetrahydrodipicolinate => CoA + N-Acetyl-L-2-amino-6-oxopimelate in the cytosol. L-2,3,4,5-tetrahydrodipicolinate N2-acetyltransferase (EC 2.3.1.-, 2.3.1.89), encoded by TM1519.
- L-Glutamate + N-Acetyl-L-2-amino-6-oxopimelate <=> 2-Oxoglutarate + N6-Acetyl-LL-2,6-diaminoheptanedioate in the cytosol. E N-acetyl-L,L-diaminopimelate aminotransferase (EC 2.6.1.-), encoded by TM1785.
- H2O + N6-Acetyl-LL-2,6-diaminoheptanedioate <=> LL-2,6-Diaminoheptanedioate + Acetate in the cytosol. N-acetyl-L,L-diaminopimelate deacetylase (EC 3.5.1.47), encoded by TM1516.
- LL-2,6-Diaminoheptanedioate <=> Meso-2,6-Diaminoheptanedioate in the cytosol. Diaminopimelate epimerase (EC 5.1.1.7), encoded by TM1522.
- Meso-2,6-Diaminoheptanedioate + H+ => CO2 + L-Lysine in the cytosol. Diaminopimelate decarboxylase (EC 4.1.1.20), encoded by TM1517.